Organism: Homo sapiens
Source: DisGeNet, disease

Members (6):
1. ATP7A, G6PD, HMOX1, HP, SLC40A1, SOD1

Category: Hemolysis (disorder)